Organism: Mus musculus

Receptors in cell-cell communication lists:
1. Il27ra+Il6st: listed by LIANA mouse consensus

Ligand: Ebi3+Il27